Organism: Homo sapiens
Source: OmniPath curated transcription factor targets

Targets, with the resources that list them (15):
- STAT3 (signal transducer and activator of transcription 3): CollecTRI, DoRothEA, NTNU.Curated, Pavlidis2021, TFactS, TRRUST; PMID 18602747
- ACVRL1 (activin A receptor like type 1): CollecTRI, DoRothEA, ExTRI, NTNU.Curated, TRRUST; PMID 20803090
- MYC (MYC proto-oncogene, bHLH transcription factor): CollecTRI, DoRothEA, DoRothEA-A, FANTOM4, GEREDB, HTRI, HTRIdb, IntAct, KEGG, KEGG-MEDICUS, NTNU.Curated, Pavlidis2021, TFactS; PMID 11973610, 12095419, 12591729, 12799378, 12907606, 15576399, 15579438, 16204248 and 11 more
- HECA (HECA ribonucleoprotein granule regulator): CollecTRI, DoRothEA, TRRUST; PMID 22100912
- ABCB1 (ATP binding cassette subfamily B member 1): CollecTRI, DoRothEA, NTNU.Curated, Pavlidis2021, TFactS, TRRUST; PMID 10987283, 12154096, 15592430, 20459685
- STARD7 (StAR related lipid transfer domain containing 7): CollecTRI, DoRothEA, Pavlidis2021, TRRUST; PMID 19679347, 21622533
- CTNNB1 (catenin beta 1): CollecTRI, DoRothEA, NTNU.Curated, TFactS, TRRUST; PMID 14706452, 19347947, 24214913, 24317174
- PTGS2 (prostaglandin-endoperoxide synthase 2): CollecTRI, DoRothEA, NTNU.Curated, TRRUST; PMID 11396184, 12566320
- BIRC5 (baculoviral IAP repeat containing 5): CollecTRI, DoRothEA, KEGG, KEGG-MEDICUS, NTNU.Curated, TRRUST; PMID 12885482, 20331626
- SNAI2 (snail family transcriptional repressor 2): CollecTRI, DoRothEA, KEGG, NTNU.Curated, TRRUST; PMID 19443654, 20128911
- PLAUR (plasminogen activator, urokinase receptor): CollecTRI, DoRothEA, HTRI, HTRIdb, Pavlidis2021; PMID 19784072
- CCND1 (cyclin D1): CollecTRI, DoRothEA, ExTRI, HOCOMOCO, IntAct, JASPAR, KEGG, KEGG-MEDICUS, NTNU.Curated, Pavlidis2021, ReMap; PMID 12235165, 15026412, 15126340, 17108104, 17360646, 17468517, 22005519, 22318732
- WWC1 (WW and C2 domain containing 1): CollecTRI, DoRothEA, ReMap, TRRUST; PMID 24072042
- GATA3 (GATA binding protein 3): CollecTRI, DoRothEA, TRRUST; PMID 22951069
- GLCE (glucuronic acid epimerase): CollecTRI, DoRothEA, DoRothEA-A, HTRI, HTRIdb, TFactS, TRRUST; PMID 15853773, 22805760

Transcription factor: TCF7L2 (transcription factor 7 like 2)
